myricetin gentiobioside biosynthesis

Source: MetaCyc pathway diagram

Identifier: PWY-7140

Processes:
1. myricetin + UDP-α-D-glucose => myricetin 3-O-β-D-glucoside + UDP
   catalysed by: flavonol 3-O-glucosyltransferase; flavonol-3-O-rhamnosyltransferase; flavonol 3-O-glucosyltransferase (inhibited by 2,4-dinitrobenzenesulfonyl chloride, diacetyl, 1-fluoro-2,4-dinitrobenzene, Fe2+, N-bromosuccinimide, diethylpyrocarbonate, Zn2+, UDP, Cu2+, tetranitromethane, 5,5'-dithio-bis-2-nitrobenzoate)
2. myricetin 3-O-β-D-glucoside + UDP-α-D-glucose => myricetin 3-O-gentiobioside + UDP + H+
   catalysed by: curcumin glucoside 1,6-glucosyltransferase (needs or is activated by (-)-methyl jasmonate); flavonoid glucoside 1,6-glucosyltransferase (needs or is activated by (-)-methyl jasmonate)
